PTK2 (SGD:S000003820)
GO-CAM causal activity model. Organism: Saccharomyces cerevisiae S288C.

Annotated activities:
- PTK2 acts in regulation of cell size [high throughput mutant phenotypic: PMID 12089449]
- PTK2 acts in intracellular monoatomic ion homeostasis [mutant phenotype: PMID 11003661]
- PTK2 acts in G1/S transition of mitotic cell cycle [genetic interaction: PMID 12518319]
- PTK2 acts in putrescine transport [mutant phenotype: PMID 9154797]
- PTK2 acts in spermidine transport [mutant phenotype: PMID 9154797]
- PTK2 acts in spermine transport [mutant phenotype: PMID 8920934]
- PTK2 has protein kinase activity; input PMA1 [direct assay: PMID 16510118]
- PTK2 has protein kinase activity [high throughput direct assay: PMID 16319894]
Other statements:
- PTK2 (located in cytoplasm) [direct assay: PMID 12206772]
- PTK2 (located in nucleus) [direct assay: PMID 12206772]
- PTK2 (located in plasma membrane) [direct assay: PMID 16510118]